Curated chemical-gene interactions, Comparative Toxicogenomics Database
Organism: Homo sapiens

The compound results in increased expression of mRNA:
- CASP3, CASP8, FAS, TNFRSF10A, TNFRSF10B, TP53 (PMID 23523585)

The compound results in increased expression of protein:
- FADD, FAS, TNFRSF10A, TNFRSF10B (PMID 23523585)

The compound results in decreased activity of protein:
- VEGFA (PMID 23523585)

The compound results in decreased expression of protein:
- XIAP (PMID 23523585)

Interactions in context:
- the compound results in increased expression of and results in increased phosphorylation of ATM protein (PMID 23523585)
- the compound results in increased cleavage of and results in increased activity of CASP3 protein (PMID 23523585)
- benzoylcarbonyl-aspartyl-glutamyl-valyl-aspartyl-fluoromethyl ketone inhibits the reaction [the compound results in increased cleavage of CASP3 protein] (PMID 23523585)
- the compound results in increased cleavage of and results in increased activity of CASP8 protein (PMID 23523585)
- benzyloxycarbonyl-isoleucyl-glutamyl-threonyl-aspartic acid fluoromethyl ketone inhibits the reaction [the compound results in increased cleavage of CASP8 protein] (PMID 23523585)
- the compound results in increased expression of and results in increased phosphorylation of CHEK2 protein (PMID 23523585)
- the compound results in increased expression of and results in increased phosphorylation of TP53 protein (PMID 23523585)
- Caffeine inhibits the reaction [the compound results in increased phosphorylation of TP53 protein] (PMID 23523585)
- TP53 protein results in increased susceptibility to the compound (PMID 23523585)

Compound: 2-(3'-methoxyphenyl)-6-pyrrolidinyl-4-quinazolinone (MeSH C416653)
